[L-4-(L-arginin-2-N-yl)aspartate](n)-L-aspartate (cpd43405) in ModelSEED biochemistry

Formed in:
- ATP + L-Aspartate + [L-4-(L-arginin-2-N-yl)aspartate](n) <=> ADP + Phosphate + H+ + [L-4-(L-arginin-2-N-yl)aspartate](n)-L-aspartate (rxn48822)
Consumed in:
- ATP + L-Arginine + [L-4-(L-arginin-2-N-yl)aspartate](n)-L-aspartate <=> ADP + Phosphate + H+ + [L-4-(L-arginin-2-N-yl)aspartate](n+1) (rxn49577)